# E2F4-p130 complex

Organism: Homo sapiens
Source: CORUM
Cell line: MCF-7 cells
Purification: electrophoretic mobility supershift assay
Reference: PMID 12096339

After tamoxifen treatment p107 is replaced by p130.

Subunits (2):
- RBL2 (RB transcriptional corepressor like 2): Retinoblastoma-like protein 2
- E2F4 (E2F transcription factor 4): Transcription factor E2F4

Functions: G1/S transition of mitotic cell cycle; nucleus
